Text mining of the figure suggests these Homo sapiens genes: FZD4, NMUR1, LPAR3, LGR6, MRGPRX3, MRGPRX4, GPR151, OXER1, GPRC6A, MRGPRX1, VN1R17P, GPR166P, GRM1, GRM2, GRM3, GRM4, GRM5, GRM6, GRM7, GRM8, CASR, GABBR1, GABBR2, GPR156, GPR158, GPR179, GPRC5A, GPRC5B, GPRC5C, GPRC5D, ADCY1, ADCY2, ADCY3, ADCY4, ADCY5, ADCY6, ADCY7, ADCY8, ADCY9, ADCY10, SLC39A14, PRKAR1A, PRKAR1B, PRKAR2A, PRKAR2B, PRKACA, PRKACB, PRKACG, CREB1, CREB3, CREB5, CREB3L1, CREB3L2, CREB3L3, CREB3L4, CREM, ATF1, ATF2

Caption: SLC39A14 regulates the basal cAMP level by suppressing PDE activity, through either the direct provision of Zn to PDE or the indirect provision via unidentified molecular chaperone(s) (Protein X). This system may facilitate the GPCR-cAMP-CREB pathway in endocrine-system reactions.
Paper: The Zinc Transporter SLC39A14/ZIP14 Controls G-Protein Coupled Receptor-Mediated Signaling Required for Systemic Growth. Shintaro Hojyo, et al. PLoS One. 2011;6(3):e18059. PMC3062567, F8
Pathway figure: Zinc Transporter SLC39A14/ZIP14 Controls G-Protein Coupled Receptor-Mediated Signaling Required for Systemic Growth
